alpha-aminobutyric acid
Mus musculus, Comparative Toxicogenomics Database, MeSH C012223

Effects on cell and tissue processes:
- [Doxorubicin affects amino acid metabolic process] which results in increased abundance of alpha-aminobutyric acid, in Heart (PMID 36100043)
- [Podophyllotoxin affects amino acid metabolic process] which results in increased abundance of alpha-aminobutyric acid, in Heart (PMID 39706312)
